Kcnq2 mouse PMID:31283873
Organism: Mus musculus
Type: Gene Ontology causal activity model
Gene products: Kcnq2

Activities:
1. activity of Kcnq2 [mutant phenotype: PMID 31283873]
   is causally upstream of or within grooming behavior [mutant phenotype: PMID 31283873]

2. activity of Kcnq2 [mutant phenotype: PMID 31283873]
   is causally upstream of or within social behavior [mutant phenotype: PMID 31283873]

3. activity of Kcnq2 [mutant phenotype: PMID 31283873]
   is causally upstream of or within exploration behavior [mutant phenotype: PMID 31283873]